SynGO synapse annotation of tbc-2
GO-CAM causal activity model. Organism: Caenorhabditis elegans.
Rationale: Figure 1A: DCV secretion from cholinergic motoneurons was assayed using a transgenic strain (nuIs183) expressing the proneuropeptide NLP-21 tagged to YFP exclusively in dorsally projecting cholinergic motoneurons. This strain has been successfully used to assay DCV biogenesis and release. At the trans-Golgi, the proneuropeptide NLP-21-YFP fusion is packaged into DCVs, where it is subsequently processed into active neuropeptides and soluble YFP. YFP-labeled DCVs are then transported to axonal release sites. After fusion, the soluble YFP is released into the body cavity. Here, it is constitutively endocytosed by macrophage-like cells, called coelomocytes. The YFP fluorescence in coelomocytes can, therefore, be used as an indirect readout for DCV release. Figure 3A: Both an early-stop allele, tbc-2 (qx20), and a deletion allele, tbc-2 (tm2241), had reductions in coelomocyte YFP intensities by 71.36 ± 14.10% and 81.01 ± 4.00%, respectively. Neuron-specific expression of tbc-2 in tbc-2 (tm2241) KO restored DCV exocytosis. Catalytically inactive TBC-2 R689A were unable to restore DCV exocytosis. TBC-2 is known to be a RAB-5-specific GAP (PMID: 20462958) suggesting that TBC-2 might be regulating the function of Rab-5 in DCV exocytosis. 20/01/2021 Dnyanada: Information on the species of the TBC2 cDNA used for generating genetic lines could not be retrieved. Hence, Q23419 was chosen.. Experimental description: Wild-type tbc-2 were cloned into pGADT7 as prey. The tested plasmids with tbc-2 mutations (table S2) were mixed to a final concentration of 100 ng/μL along with pbluescript. These mixtures were microinjected into C. elegans to generate transgenic lines as described previously (PMID: 20364145).

Annotated activities:
1. activity of tbc-2 [RNAi, immunodetection assay, knockout, wide-field fluorescence microscopy: PMID 23100538]
   part of: regulation of presynaptic dense core granule exocytosis (occurs in cholinergic synapse (part of spinal cord)) [PMID 23100538]

Gene products: tbc-2